all-trans-(4S)-hydroxyretinoate + reduced [NADPH--hemoprotein reductase] + O2 = all-trans-(4S,16)-dihydroxyretinoate + oxidized [NADPH--hemoprotein reductase] + H2O + H(+)
Rhea reaction RHEA:51632

Left side:
- all-trans-(4S)-hydroxyretinoate [(S)-all-trans-4-hydroxyretinoate]: CHEBI:134185; formula C20H27O3, charge -1; SMILES CC1=C(/C=C/C(C)=C/C=C/C(C)=C/C(=O)[O-])C(C)(C)CC[C@@H]1O
- reduced [NADPH--hemoprotein reductase]: GENERIC:11964; reactive part FMNH2 (CHEBI:57618)
- O2 [dioxygen]: CHEBI:15379; formula O2, charge 0; SMILES O=O
Right side:
- all-trans-(4S,16)-dihydroxyretinoate [(4S)-4,16-dihydroxyretinoate]: CHEBI:134233; formula C20H27O4, charge -1; SMILES CC1=C(/C=C/C(C)=C/C=C/C(C)=C/C(=O)[O-])[C@@](C)(CO)CC[C@@H]1O
- oxidized [NADPH--hemoprotein reductase]: GENERIC:11965; reactive part FMN (CHEBI:58210)
- H2O [water]: CHEBI:15377; formula H2O, charge 0; SMILES O
- H(+) [hydron]: CHEBI:15378; formula H, charge 1; SMILES [H+]
Reaction SMILES (left to right): CC1=C(/C=C/C(C)=C/C=C/C(C)=C/C(=O)[O-])C(C)(C)CC[C@@H]1O.CC1=C(C)C=C2C(=C1)NC1=C(NC(=O)NC1=O)N2C[C@H](O)[C@H](O)[C@H](O)COP(=O)([O-])[O-].O=O>>CC1=C(/C=C/C(C)=C/C=C/C(C)=C/C(=O)[O-])[C@@](C)(CO)CC[C@@H]1O.CC1=C(C)C=C2C(=C1)/N=C1/C(=O)[N-]C(=O)N=C1N2C[C@H](O)[C@H](O)[C@H](O)COP(=O)([O-])[O-].[H]O[H].[H+]
Status: approved, chemically balanced.

Enzymes curated in Swiss-Prot (3 proteins, 3 organisms):
- Homo sapiens (Human): CYP26A1, Cytochrome P450 26A1 (O43174; physiological direction left-to-right; experimental; PMID:22020119)
- Gallus gallus (Chicken): CYP26A1, Cytochrome P450 26A1 (Q9PUB4; physiological direction left-to-right; by similarity)
- Mus musculus (Mouse): Cyp26a1, Cytochrome P450 26A1 (O55127; physiological direction left-to-right; by similarity)

Literature: PMID:23071109
